NFATc1 plays a central role in regulating the expression of downstream genes and proteins, including CTSK, MMP9, DCstamp, integrin B3, ATP6v0d2, and ACP5
Arcyriaflavin A Alleviates Osteoporosis by Suppressing RANKL-Induced Osteoclastogenesis. Mengbo Zhu, et al. Int J Mol Sci. 2025 Mar;26(5). PMC11899857, F7

NFATc1 plays a central role in regulating the expression of downstream genes and proteins, including CTSK, MMP9, DCstamp, integrin β3, ATP6v0d2, and ACP5. The NF-κB signaling pathway bridges between RANK-RANKL activation and NFATc1 expression. ArcyA downregulated (arrows pointing down) the gene encoding RANK and inhibited the NF-κB signaling pathway. This was mediated in part by a downregulation of IκB degradation. In addition, ArcyA reduced the expressions of cFos and NFATc1, thereby suppressing the downstream genes involved in OC formation and resorption. The molecular structure was generated using the InDraw software V6 (https://www.integle.com/static/indraw; accessed on 23 February 2025)

Possible Homo sapiens genes, matched automatically to the figure's text: NFATC1, CTSK, MMP9, DCSTAMP, ATP6V0D2, ACP5
